Pathway: malonyl-CoA biosynthesis
Organism: Xanthomonas campestris pv. campestris (strain B100)

Class: Lipid metabolism

Sub-pathway: malonyl-CoA from acetyl-CoA
Step 1 of 1: Acetyl-coenzyme A carboxylase carboxyl transferase subunit alpha, gene accA (xcc-b100_2939), UniProt B0RW82, EC 2.1.3.15
  N(6)-carboxybiotinyl-L-lysyl-[protein] + acetyl-CoA = N(6)-biotinyl-L-lysyl-[protein] + malonyl-CoA [RHEA:54728]
  Location: Cytoplasm
  Evidence for the pathway: by sequence model
Step 1 of 1: Acetyl-coenzyme A carboxylase carboxyl transferase subunit beta, gene accD (xcc-b100_1622), UniProt B0RR87, EC 2.1.3.15
  N(6)-carboxybiotinyl-L-lysyl-[protein] + acetyl-CoA = N(6)-biotinyl-L-lysyl-[protein] + malonyl-CoA [RHEA:54728]
  Cofactors: Zn(2+)
  Location: Cytoplasm
  Evidence for the pathway: by sequence model
